MNXR199052: reaction in the MetaNetX namespace

Reaction: H(+) + O2 + NADPH + esculetin = NADP(+) + 6,7,8-trihydroxycoumarin + H2O
Mass and charge balanced.
Compounds:
- H(+) (MNXM1; mnx:PROTON), H, charge 1, SMILES [H+]
- O2 (MNXM735438; chebi:15379), O2, charge 0, SMILES O=O
- NADPH (MNXM738702; chebi:57783), C21H26N7O17P3, charge -4, SMILES NC(=O)C1=CN([C@@H]2O[C@H](COP(=O)([O-])OP(=O)([O-])OC[C@H]3O[C@@H](N4C=NC5=C4N=CN=C5N)[C@H](OP(=O)([O-])[O-])[C@@H]3O)[C@@H](O)[C@H]2O)C=CC1
- esculetin (MNXM8593; chebi:490095), C9H6O4, charge 0, SMILES O=C1C=CC2=CC(O)=C(O)C=C2O1
- NADP(+) (MNXM5; chebi:58349), C21H25N7O17P3, charge -3, SMILES NC(=O)C1=CC=C[N+]([C@@H]2O[C@H](COP(=O)([O-])OP(=O)([O-])OC[C@H]3O[C@@H](N4C=NC5=C4N=CN=C5N)[C@H](OP(=O)([O-])[O-])[C@@H]3O)[C@@H](O)[C@H]2O)=C1
- 6,7,8-trihydroxycoumarin (MNXM811057; chebi:178006), C9H6O5, charge 0, SMILES O=C1C=CC2=CC(O)=C(O)C(O)=C2O1
- H2O (WATER; mnx:WATER), H2O, charge 0, SMILES [H]O[H]
EC numbers: 1.14.14.-

The same reaction in each source database:
- KEGG R12879: Esculetin + NADPH + Oxygen + H+ <=> 6,7,8-Trihydroxycoumarin + NADP+ + H2O
